papaverine biosynthesis

Source: MetaCyc pathway diagram

Identifier: PWY-7363

Processes:
1. (S)-coclaurine + an unknown oxygen source => 6-O-methylnorlaudanosoline
2. SAM + 6-O-methylnorlaudanosoline => (S)-norreticuline + H+ + SAH
   catalysed by: 6-O-methylnorlaudanosoline 4'-O-methyltransferase
3. (S)-norreticuline + SAM => (S)-norlaudanine + H+ + SAH
   catalysed by: norreticuline 7-O-methyltransferase
4. (S)-norlaudanine + SAM => SAH + (S)-tetrahydropapaverine + H+
5. SAM + (S)-reticuline => SAH + (S)-laudanine + H+
   catalysed by: (R,S)-reticuline 7-O-methyltransferase
6. SAM + (S)-laudanine => H+ + (S)-laudanosine + SAH
7. (S)-laudanosine => (S)-tetrahydropapaverine
8. A + (S)-tetrahydropapaverine => A(H2) + dihydropapaverine + H+
   catalysed by: tetrahydropapaverine oxidase
9. dihydropapaverine + A => A(H2) + papaverine
   catalysed by: tetrahydropapaverine oxidase
